References for The Octameric Exocyst (Exocyst) Family (TC 1.F.2)

Heider, M.R. and M. Munson. (2012). Exorcising the exocyst complex. Traffic 13: 898-907.
Hoppins, S., S.R. Collins, A. Cassidy-Stone, E. Hummel, R.M. Devay, L.L. Lackner, B. Westermann, M. Schuldiner, J.S. Weissman, and J. Nunnari. (2011). A mitochondrial-focused genetic interaction map reveals a scaffold-like complex required for inner membrane organization in mitochondria. J. Cell Biol. 195: 323-340.
Kümmel, D. and U. Heinemann. (2008). Diversity in structure and function of tethering complexes: evidence for different mechanisms in vesicular transport regulation. Curr. Protein. Pept. Sci. 9: 197-209.
Lepore, D.M., L. Martínez-Núñez, and M. Munson. (2018). Exposing the Elusive Exocyst Structure. Trends. Biochem. Sci. 43: 714-725.
Lipschutz, J.H. and K.E. Mostov. (2002). Exocytosis: the many masters of the exocyst. Curr. Biol. 12: R212-214.
Liu, D., X. Li, D. Shen, and P. Novick. (2018). Two subunits of the exocyst, Sec3p and Exo70p, can function exclusively on the plasma membrane. Mol. Biol. Cell 29: 736-750.
Masjedi, M.N., E. Sadroddiny, J. Ai, S. Balalaie, and Y. Asgari. (2024). Targeted expression of a designed fusion protein containing BMP2 into the lumen of exosomes. Biochim. Biophys. Acta. Gen Subj 1868: 130505.
Michaud, M., V. Gros, M. Tardif, S. Brugière, M. Ferro, W.A. Prinz, A. Toulmay, J. Mathur, M. Wozny, D. Falconet, E. Maréchal, M.A. Block, and J. Jouhet. (2016). AtMic60 Is Involved in Plant Mitochondria Lipid Trafficking and Is Part of a Large Complex. Curr. Biol. 26: 627-639.
Rabl, R., V. Soubannier, R. Scholz, F. Vogel, N. Mendl, A. Vasiljev-Neumeyer, C. Körner, R. Jagasia, T. Keil, W. Baumeister, M. Cyrklaff, W. Neupert, and A.S. Reichert. (2009). Formation of cristae and crista junctions in mitochondria depends on antagonism between Fcj1 and Su e/g. J. Cell Biol. 185: 1047-1063.
von der Malsburg, K., J.M. Müller, M. Bohnert, S. Oeljeklaus, P. Kwiatkowska, T. Becker, A. Loniewska-Lwowska, S. Wiese, S. Rao, D. Milenkovic, D.P. Hutu, R.M. Zerbes, A. Schulze-Specking, H.E. Meyer, J.C. Martinou, S. Rospert, P. Rehling, C. Meisinger, M. Veenhuis, B. Warscheid, I.J. van der Klei, N. Pfanner, A. Chacinska, and M. van der Laan. (2011). Dual role of mitofilin in mitochondrial membrane organization and protein biogenesis. Dev Cell 21: 694-707.
Wu, B. and W. Guo. (2015). The Exocyst at a Glance. J Cell Sci 128: 2957-2964.
Zárský, V., I. Kulich, M. Fendrych, and T. Pečenková. (2013). Exocyst complexes multiple functions in plant cells secretory pathways. Curr. Opin. Plant Biol. 16: 726-733.
Zhang, Y., C.M. Liu, A.M. Emons, and T. Ketelaar. (2010). The plant exocyst. J Integr Plant Biol 52: 138-146.